Curated chemical-gene interactions, Comparative Toxicogenomics Database
Organism: organism not stated

The compound results in increased activity of protein:
- MPO (PMID 2367565)

Compound: triplet acetone (MeSH C037881)
